Pathway: pyruvate fermentation to lactate
Organism: Streptococcus sanguinis (strain SK36)

Class: Fermentation

Sub-pathway: (S)-lactate from pyruvate
Step 1 of 1: L-lactate dehydrogenase, gene ldh (SSA_1221), UniProt A3CN70, EC 1.1.1.27
  (S)-lactate + NAD(+) = pyruvate + NADH + H(+) [RHEA:23444]
  Regulation: Allosterically activated by fructose 1,6-bisphosphate (FBP).
  Location: Cytoplasm
  Function: Catalyzes the conversion of lactate to pyruvate.
  Evidence for the pathway: by sequence model
